DNA Damage Response Regulation by Histone Ubiquitination
DNA Damage Response Regulation by Histone Ubiquitination. Miyu Sekiguchi, et al. Int J Mol Sci. 2022 Aug;23(15):8187. PMC9332593, F2

Model of H2AK13/15 ubiquitination and reader proteins in the DNA damage response. RNF168-induced H2AK13/15 ubiquitination leads to the activation of the NHEJ (53BP1) or HR (BRCA1/BARD1) pathway. RNF8-RNF168 induced K63-linked chains to recruit the BRCA1-A complex (RAP80/BRCA1) and restrict the HR pathway.

Possible Homo sapiens genes, matched automatically to the figure's text: BRCA1, RNF168, RNF8, BARD1
Possible Mus musculus genes, matched automatically to the figure's text: Brca1, Rnf168, Rnf8, Bard1
